Organisms with evidence: Glycine max
Source: MetaCyc

Steps:
1. S-adenosyl-L-methionine + (2S)-naringenin => 2 H+ + ponciretin + S-adenosyl-L-homocysteine (EC 2.1.1.231)
   enzyme: flavanone 4'-O-methyltransferase, gene not recorded

The pathway described above is: ponciretin biosynthesis

Identifier: PWY-5118
Pathway class: Flavanone Biosynthesis
Linked pathways: (2S)-naringenin -> flavonoid biosynthesis
Expected taxonomic range: Fabales
Expected taxonomic range: Fabales
References: PMID 12610212, 10454900, 11006341, 9484457, 15961179, 10328566, 15678369, 15110688, 4452353

Summary:
General Background

Ponciretin, the 4'-O-methyl derivate of naringenin occurs in plants where its antifungal activity may be involved in the defense against pathogenic attacks. The modification of compounds via O-methylation occurs frequently in nature and is thought to increase their lipophilicity being associated with potentially higher antimicrobial activities [Middleton94]. In contrast to the likewise frequent glycosylation that also modifies compounds O-methylation appears to be far more specific in plants [PMID 9484457].

Besides antimicrobial properties, ponciretin has also been reported to possess anti-allergenic capacities [PMID 15678369] and efficiently inhibits growth and activity of the gastritis and peptic ulcer disease causing bacteria Helicobacter pylori in humans [PMID 10454900] [PMID 10328566].

About This Pathway

The enzyme has been characterized in vitro to be regiospecific for naringenin to form ponciretin. However, other substrates such as the isoflavones daidzein and genistein as well as quercetin (dihydroflavone) and apigenin (flavone) were also converted to their 4'-O-methyl derivatives with varying but rather high turnover rates. The fact that ponciretin has not been found in soybean indicates that more likely daidzein represents the in vivo substrate in this plant [PMID 15961179].

In contrast to that the enzyme involved in the 4'-O-methylation of daidzein to form formononetin (formononetin biosynthesis) and genistein to produce biochanin-A (isoflavonoid biosynthesis II) does not accept naringenin [PMID 4452353] [PMID 11006341] indicating that the enzymes involved are different. Another 4'-O-methyltransferase purified from Glycyrrhiza echinata involved in the formation of formonoetin is even more specific and does not convert daidzein or flavanone but only 2,7,4'-trihydroxyisoflavanone [PMID 12610212]. Yet another 4'-O-methyltransferase isolated recently from Catharanthus roseus very specifically methylated homoeriodictyol (3'-O-methyl-eriodictyol) in vitro and was discussed with regard to the substrate substitution pattern preferred for the subsequent enzymes involved in the flavonoid biosynthetic route [PMID 15110688].

The 4'-O-methyltransferase forming ponciretin (this pathway) seems to be very similar to the one involved in the biosynthesis of acacetin, the 4'-O-methyl derivate of apigenin (acacetin biosynthesis). However, this enzyme expresses a pronounced specificity towards apigenin and converted naringenin with only half the efficiency compared to apigenin [Kuroki81]. The current lack of relevant data requires the further investigation of those enzymes to determine their in vivo relationship across different species.
